Organism: Homo sapiens

Steps in order, forming a cycle whose starting point here is arbitrary:

Step 1: Binding of PLCG1 to active TrkA receptor
Inputs: PLCG1 + Activated TrkA receptor complex
Outputs: Active TrkA receptor:PLCG1 complex
Takes place in: plasma membrane
The PLC-gamma 1 docking site in Trk receptor (Y785) is important for initiation and maintenance of hippocampal LTP (long term potentiation); this residue in TrkA receptor also binds to CHK tyrosine kinase, which participates in MAPK pathway activation and is involved in PC12 cells neurite outgrowth in response to NGF. PLC-gamma 1 activation results in long term induction of a sodium channel gene (PN1).
Where:
  Activated TrkA receptor complex = complex of 2 p-5Y-NTRK1, beta-NGF homodimer
  p-5Y-NTRK1: with O4'-phospho-L-tyrosine at 496, O4'-phospho-L-tyrosine at 676, O4'-phospho-L-tyrosine at 680, O4'-phospho-L-tyrosine at 681, O4'-phospho-L-tyrosine at 791
  beta-NGF homodimer = complex of 2 NGF
  Active TrkA receptor:PLCG1 complex = complex of PLCG1, Activated TrkA receptor complex
Follows, from another pathway: TrkA receptor autophosphorylates
Leads to: step 2

Step 2: TrkA phosphorylates PLCG1
Inputs: 4 ATP [cytosol] + Active TrkA receptor:PLCG1 complex [plasma membrane]
Outputs: Active TrkA receptor:Phospho-PLCG1 complex [plasma membrane] + 4 ADP [cytosol]
Catalysed by: Active TrkA receptor:PLCG1 complex [plasma membrane], transmembrane receptor protein tyrosine kinase activity (active unit: Activated TrkA receptor complex) (EC 2.7.10.1)
Mutational analysis of tyrosine residues, highly conserved in the cytoplasmic domain of all Trk receptors, reveal that the activation of PLC-gamma is necessary to mobilize Ca2+ from intracellular stores, the key mechanism for regulated NT secretion.
Where:
  Active TrkA receptor:Phospho-PLCG1 complex = complex of Activated TrkA receptor complex, p-PLCG1
  p-PLCG1: with O4'-phospho-L-tyrosine at 472, O4'-phospho-L-tyrosine at 771, O4'-phospho-L-tyrosine at 783, O4'-phospho-L-tyrosine at 1253
Leads to: step 3

Step 3: Active PLCG1 dissociates from TrkA receptor
Inputs: Active TrkA receptor:Phospho-PLCG1 complex
Outputs: Activated TrkA receptor complex + p-PLCG1
Takes place in: plasma membrane
Once phosphorylated, PLC-gamma dissociates from the receptor
Leads to: step 1
Leads on, in another pathway, to: Active PLCG1 hydrolyses PIP2

Members (3): NGF, NTRK1, PLCG1

These steps make up the pathway: PLC-gamma1 signalling
Reactome R-HSA-167021; GO: neurotrophin TRK receptor signaling pathway (GO:0048011)

Part of: Signaling by NTRK1 (TRKA)

The activation of phosphlipase C-gamma (PLC-gamma) and subsequent mobilization of calcium from intracellular stores are essential for neurotrophin secretion. PLC-gamma is activated through the phosphorylation by TrkA receptor kinase and this form hydrolyses PIP2 to generate inositol tris-phosphate (IP3) and diacylglycerol (DAG). IP3 promotes the release of Ca2+ from internal stores and this results in activation of enzymes such as protein kinase C and Ca2+ calmodulin-regulated protein kinases.
Evidence (PubMed): 12676795, 10579907